Reaction: UDPglucuronate + Bilirubin <-> UDP + Bilirubin-glucuronoside (SABIO-RK)

Homo sapiens: glucuronosyltransferase (EC 2.4.1.17), UGT1A1 (P22309). Source: Influence of mutations associated with Gilbert and Crigler-Najjar type II syndromes on the glucuronidation kinetics of bilirubin and other UDP-glucuronosyltransferase 1A substrates (PMID 18004206).
  - Bilirubin + UDPglucuronate => UDP + Bilirubin-glucuronoside; rate law Allosteric feedback inhibition; recombinant; pH 7.4, 37 °C; Km(Bilirubin) 3.5e-07 ± 3e-08 M, concentration(unknown compound) 0.05 mg/ml, Ki(Bilirubin) 4.6e-05 ± 1.1e-05 M, concentration(UDPglucuronate) 0.005 M, concentration(Bilirubin) 1e-07 to 1e-05 M, Vmax 9.583e-09 ± 2.167e-10 mol s^-1 g^-1, Vmax/Km(Bilirubin) 0.02738 l g^-1 s^-1
  - Bilirubin + UDPglucuronate => Bilirubin-glucuronoside + UDP
  - Bilirubin + UDPglucuronate => UDP + Bilirubin-glucuronoside